Sand
Mus musculus, Comparative Toxicogenomics Database, MeSH D000080463

Sand results in increased expression of mRNA:
- Tnc (PMID 31474744)
